Reaction: 1-hexadecanoylglycerol (MNXM1107664) + 2 H(+) (MNXM1) + phosphocholine (MNXM229) = 1-Palmitoylglycerophosphocholine (MNXM1107743) + H2O (WATER)
Mass and charge balanced.
Compounds:
- 1-hexadecanoylglycerol (MNXM1107664; chebi:69081), C19H38O4, charge 0, SMILES CCCCCCCCCCCCCCCC(=O)OCC(O)CO
- H(+) (MNXM1; mnx:PROTON), H, charge 1, SMILES [H+]
- phosphocholine (MNXM229; chebi:295975), C5H13NO4P, charge -1, SMILES C[N+](C)(C)CCOP(=O)([O-])[O-]
- 1-Palmitoylglycerophosphocholine (MNXM1107743; keggC:C04102), C24H51NO7P, charge 1, SMILES CCCCCCCCCCCCCCCC(=O)OCC(O)COP(=O)(O)OCC[N+](C)(C)C
- H2O (WATER; mnx:WATER), H2O, charge 0, SMILES [H]O[H]

The same reaction in each source database:
- SABIO-RK: H2O + Palmitoyllysophosphatidylcholine = Choline phosphate + Monopalmitin

Names: sphingomyelin phosphodiesterase
EC numbers: 3.1.4.12 (sphingomyelin phosphodiesterase)
Source identifiers: SABIO-RK 7113
MetaNetX MNXR191837
